The Erlin1/2 Complex (Erlin) Family (TC 8.A.195)
================================================

Transporter Classification Database family. Class 8: Accessory Factors Involved in Transport; subclass 8.A: Auxiliary transport proteins.

The Erlin1/2 Complex (Erlin) Family The ERLIN1/ERLIN2 complex mediates the endoplasmic reticulum-associated degradation (ERAD) of inositol 1,4,5-trisphosphate receptors (IP3Rs). Involved in regulation of cellular cholesterol homeostasis by regulation the SREBP signaling pathway. The erlin complex binds cholesterol and may promote ER retention of the SCAP-SREBF complex (Huber et al. 2013). It is required early in hepatitis C virus (HCV) infection to initiate RNA replication, and later in the infection to support infectious virus production (Whitten-Bauer et al. 2019). The binding of the erlin1/2 complex to the third intralumenal loop of the inositol triP receptor 1 (IP3R1; TC# 1.A.3.2.6) triggers its ubiquitin-proteasomal degradation (Gao et al. 2022). The Erlin1/2 complex is involved as part of the SV40 ER membrane penitration complex (TC# 1.P.1.1.1).